A KEGG ortholog group

[Pathways]
- Gastric acid secretion (map04971)

[Functional classification]
- KEGG Orthology (KO) > Brite Hierarchies > Protein families: signaling and cellular processes > Transporters
- Transporters > Solute carrier family (SLC) > SLC9: Na+/H+ exchanger

Name of this ortholog: solute carrier family 9 (sodium/hydrogen exchanger), member 4
KEGG ortholog K13961
Symbol: SLC9A4, NHE4

[Genes in model organisms]
- Homo sapiens (human): SLC9A4
- Mus musculus (house mouse): Slc9a4
- Rattus norvegicus (rat): Slc9a4

[Cross-references]
- GO: 0015385
- TC: 2.A.36.1

[References]
- Praetorius J et al. NHE1, NHE2, and NHE3 contribute to regulation of intracellular pH in murine duodenal epithelial cells. Am J Physiol Gastrointest Liver Physiol 278:G197-206 (2000) doi:10.1152/ajpgi.2000.278.2.G197
- Brett CL et al. Evolutionary origins of eukaryotic sodium/proton exchangers. Am J Physiol Cell Physiol 288:C223-39 (2005) doi:10.1152/ajpcell.00360.2004
- Kiela PR et al. Apical NA+/H+ exchangers in the mammalian gastrointestinal tract. J Physiol Pharmacol 57 Suppl 7:51-79 (2006)
